L-lysine biosynthesis via DAP pathway in Psychrobacter arcticus (strain DSM 17307 / VKM B-2377 / 273-4)

Class: Amino-acid biosynthesis

Sub-pathway: (S)-tetrahydrodipicolinate from L-aspartate
Step 3 of 4: 4-hydroxy-tetrahydrodipicolinate synthase, gene dapA (Psyc_0148), UniProt Q4FVD6, EC 4.3.3.7
  L-aspartate 4-semialdehyde + pyruvate = (2S,4S)-4-hydroxy-2,3,4,5-tetrahydrodipicolinate + H2O + H(+) [RHEA:34171]
  Location: Cytoplasm
  Function: Catalyzes the condensation of (S)-aspartate-beta-semialdehyde [(S)-ASA] and pyruvate to 4-hydroxy-tetrahydrodipicolinate (HTPA).
  Evidence for the pathway: by sequence model
Step 4 of 4: 4-hydroxy-tetrahydrodipicolinate reductase, gene dapB (Psyc_0028), UniProt Q4FVQ6, EC 1.17.1.8
  (S)-2,3,4,5-tetrahydrodipicolinate + NAD(+) + H2O = (2S,4S)-4-hydroxy-2,3,4,5-tetrahydrodipicolinate + NADH + H(+) [RHEA:35323]
  (S)-2,3,4,5-tetrahydrodipicolinate + NADP(+) + H2O = (2S,4S)-4-hydroxy-2,3,4,5-tetrahydrodipicolinate + NADPH + H(+) [RHEA:35331]
  Location: Cytoplasm
  Evidence for the pathway: by sequence model

Sub-pathway: LL-2,6-diaminopimelate from (S)-tetrahydrodipicolinate (succinylase route)
Step 1 of 3: 2,3,4,5-tetrahydropyridine-2,6-dicarboxylate N-succinyltransferase, gene dapD (Psyc_0737), UniProt Q4FTR7, EC 2.3.1.117
  (S)-2,3,4,5-tetrahydrodipicolinate + succinyl-CoA + H2O = (S)-2-succinylamino-6-oxoheptanedioate + CoA [RHEA:17325]
  Location: Cytoplasm
  Evidence for the pathway: by sequence model
Step 3 of 3: Succinyl-diaminopimelate desuccinylase, gene dapE (Psyc_0561), UniProt Q4FU86, EC 3.5.1.18
  N-succinyl-(2S,6S)-2,6-diaminopimelate + H2O = (2S,6S)-2,6-diaminopimelate + succinate [RHEA:22608]
  Cofactors: Zn(2+), Co(2+)
  Function: Catalyzes the hydrolysis of N-succinyl-L,L-diaminopimelic acid (SDAP), forming succinate and LL-2,6-diaminopimelate (DAP), an intermediate involved in the bacterial biosynthesis of lysine and meso-diaminopimelic acid, an essential component of bacterial cell walls.
  Evidence for the pathway: by sequence model

Sub-pathway: DL-2,6-diaminopimelate from LL-2,6-diaminopimelate
Step 1 of 1: Diaminopimelate epimerase, gene dapF (Psyc_0200), UniProt Q4FV85, EC 5.1.1.7
  (2S,6S)-2,6-diaminopimelate = meso-2,6-diaminopimelate [RHEA:15393]
  Location: Cytoplasm
  Function: Catalyzes the stereoinversion of LL-2,6-diaminopimelate (L,L-DAP) to meso-diaminopimelate (meso-DAP), a precursor of L-lysine and an essential component of the bacterial peptidoglycan.
  Evidence for the pathway: by sequence model
